Pyrimidine metabolism in Cereibacter sphaeroides
Subsystem of Imam2013 - Metabolic network in Rhodobacter sphaeroides (iRsp1140) (BioModels MODEL1304240000), a genome-scale metabolic model of Cereibacter sphaeroides. It holds 48 reactions and 32 genes.

reaction | equation | compartment | EC | gene rule | PMID
nucleoside diphosphate kinase | ATP + UDP <=> ADP + UTP | cytosol | - | RSP_2894 | -
nucleoside triphosphate pyrophosphohydrolase | UTP + H2O => UMP + Diphosphate + H | cytosol | - | RSP_2912 | -
5-nucleotidase | UMP + H2O => Uridine + Orthophosphate | cytosol | - | RSP_0955 or RSP_2545 | -
Uridine ribohydrolase | Uridine + H2O <=> Uracil + D-Ribose | cytosol | - | RSP_2914 | -
purine nucleoside phosphorylase | Deoxyuridine + Orthophosphate <=> Uracil + 2-Deoxy-D-ribose1-phosphate | cytosol | - | RSP_2207 or RSP_1595 | -
uracil phosphoribosyltransferase | UMP + Diphosphate <=> Uracil + 5-Phospho-alpha-D-ribose1-diphosphate | cytosol | - | RSP_1598 | -
dihydropyrimidine dehydrogenase | 5,6-Dihydrouracil + NADP <=> Uracil + NADPH + H | cytosol | - | RSP_0187 | -
orotate phosphoribosyltransferase | Orotidine5'-phosphate + Diphosphate <=> Orotate + 5-Phospho-alpha-D-ribose1-diphosphate | cytosol | - | RSP_1929 | -
dihydroorotate dehydrogenase 2 | (S)-Dihydroorotate + NAD <=> Orotate + NADH + H | cytosol | - | RSP_0957 | -
thymidine phosphorylase | Thymidine + Orthophosphate <=> Thymine + 2-Deoxy-D-ribose1-phosphate | cytosol | - | RSP_1595 | -
dihydropyrimidine dehydrogenase | 5,6-Dihydrothymine + NADP <=> Thymine + NADPH + H | cytosol | - | RSP_0187 | -
RXN1313 | Cytidine + H2O <=> Cytosine + D-Ribose | cytosol | - | RSP_2914 | -
cytosine deaminase | Cytosine + H2O + H => Uracil + NH3 | cytosol | - | RSP_0341 | -
uridylate kinase | ATP + UMP <=> ADP + UDP | cytosol | - | RSP_2705 or RSP_3591 | -
CTP synthetase | ATP + UTP + NH3 => ADP + Orthophosphate + CTP + 2 H | cytosol | - | RSP_0368 | -
nucleoside diphosphate kinase | ATP + CDP <=> ADP + CTP | cytosol | - | RSP_2894 | -
2-deoxycytidine 5-triphosphate deaminase | CTP + H2O + H => UTP + NH3 | cytosol | - | RSP_2609 | -
2,3-cyclic-nucleotide 2-phosphodiesterase | 2',3'-CyclicUMP + H2O => 3'-UMP + H | cytosol | - | RSP_0709 | -
stationary phase survival protein SurE | 3'-UMP + H2O => Uridine + Orthophosphate | cytosol | - | RSP_2545 | -
2,3-cyclic-nucleotide 2-phosphodiesterase | 2',3'-CyclicCMP + H2O => 3'-CMP + H | cytosol | - | RSP_0709 | -
stationary phase survival protein SurE | 3'-CMP + H2O => Cytidine + Orthophosphate | cytosol | - | RSP_2545 | -
cytidine deaminase | Cytidine + H2O + H => Uridine + NH3 | cytosol | - | RSP_1594 or RSP_2267 | -
Cytidine 3'-phosphate phosphohydrolase | 3'-CMP + H2O => Cytidine + Orthophosphate | cytosol | - | RSP_2545 | -
IMP cyclohydrolase | IMP + H2O <=> 1-(5'-Phosphoribosyl)-5-formamido-4-imidazolecarboxamide | cytosol | - | RSP_1100 | -
5-nucleotidase | CMP + H2O => Cytidine + Orthophosphate | cytosol | - | RSP_0955 or RSP_2545 | -
5-nucleotidase | dCMP + H2O => Deoxycytidine + Orthophosphate | cytosol | - | RSP_0955 or RSP_2545 | -
cytidine deaminase | Deoxycytidine + H2O + H => Deoxyuridine + NH3 | cytosol | - | RSP_1594 or RSP_2267 | -
dihydroorotase | (S)-Dihydroorotate + H2O <=> N-Carbamoyl-L-aspartate + H | cytosol | - | RSP_1003 or RSP_1930 | -
dihydroorotate dehydrogenase 2 | (S)-Dihydroorotate + Oxygen => Orotate + H2O2 | cytosol | - | RSP_0957 | -
orotidine 5-phosphate decarboxylase | Orotidine5'-phosphate + H => UMP + CO2 | cytosol | - | RSP_1404 | -
cytidylate kinase | ATP + CMP => ADP + CDP | cytosol | - | RSP_3591 | -
ribonucleotide-diphosphate reductase | dCDP + Thioredoxindisulfide + H2O <=> Thioredoxin + CDP | cytosol | - | RSP_2495 or RSP_3547 | -
thioredoxin reductase | Thioredoxin + NADP <=> Thioredoxindisulfide + NADPH + H | cytosol | - | RSP_1576 | -
ribonucleotide-diphosphate reductase | dUDP + Thioredoxindisulfide + H2O <=> Thioredoxin + UDP | cytosol | - | RSP_2495 or RSP_3547 | -
cytidylate kinase | ATP + dCMP <=> ADP + dCDP | cytosol | - | RSP_3591 | -
nucleoside diphosphate kinase | ATP + dCDP <=> ADP + dCTP | cytosol | - | RSP_2894 | -
2-deoxycytidine 5-triphosphate deaminase | dCTP + H2O + H => dUTP + NH3 | cytosol | - | RSP_2609 | -
nucleoside diphosphate kinase | ATP + dUDP <=> ADP + dUTP | cytosol | - | RSP_2894 | -
nucleoside triphosphate pyrophosphohydrolase | dUTP + H2O => dUMP + Diphosphate + H | cytosol | - | RSP_2912 or RSP_0598 | -
thymidylate synthase | dUMP + 5,10-Methylenetetrahydrofolate <=> Dihydrofolate + dTMP | cytosol | - | RSP_0390 | -
5-nucleotidase | dTMP + H2O => Thymidine + Orthophosphate | cytosol | - | RSP_0955 or RSP_2545 | -
thymidylate kinase | ATP + dTMP <=> ADP + dTDP | cytosol | - | RSP_0551 | -
nucleoside diphosphate kinase | ATP + dTDP <=> ADP + dTTP | cytosol | - | RSP_2894 | -
thymidylate kinase | ATP + dUMP <=> ADP + dUDP | cytosol | - | RSP_0551 | -
phenylhydantoinase | 5,6-Dihydrouracil + H2O <=> 3-Ureidopropionate + H | cytosol | - | RSP_0183 or RSP_3462 | -
phenylhydantoinase | 5,6-Dihydrothymine + H2O <=> 3-Ureidoisobutyrate + H | cytosol | - | RSP_0183 or RSP_3462 | -
cytosine deaminase | 5-Methylcytosine + H2O + H => Thymine + NH3 | cytosol | - | RSP_0341 | -
CTP diphosphate-lyase (cyclizing; 3',5'-cyclic-CMP-forming) | 3',5'-Cyclic CMP + Diphosphate => CTP | cytosol | - | ? | -